A pathway curated in 1 organisms.

Members:
- Guanylyl cyclase 1 (EC 4.6.1.2), 1 protein: GTP = 3',5'-cyclic GMP + diphosphate

Pathway: Nucleotide metabolism.
